Text mining of the figure suggests these Homo sapiens genes: TLR4, H19, PTEN, HIF1AN, STAT3, SMAD3, SIRT1, SIRT3, MTOR

Caption: Examples of eExo for promoting chronic wound healing. A The co-incubation of hUCSC-exo and miR-181c endows eExo with elevated level of miR-181c. MiR-181c can interact with TLR4 mRNA, alleviating TLR4 signaling pathway and downstream NF-κB signaling pathway in macrophages, subsequently reducing burn-induced inflammation.[97] B The utilization of electroporation encapsulates miR-31-5p mimics into milk-derived exosomes (mEXO-31). MiR-31-5p can interact with HIFIAN mRNA and decrease the expression of HIFIAN protein, displaying pro-angiogenic activity.[158] C eExo derived from long non-coding RNA (lncRNA) H19-transfected MSC can suppress apoptosis and inflammation and stimulate the diabetic wound healing process in vivo via the lncRNA H19/miR-152-3p/PTEN axis.[172] D EXPLOR system is applied to produce eNOS-enriched UCSC-derived exosomes. As results, eNOS-enriched eExo can enhance cellular antioxidant capacity, neovascularization, and matrix remodeling while alleviating apoptosis and inflammation via multipathway activation, ultimately accelerating wound closure and preventing skin scarring.[177]
Paper: Precision exosome engineering for enhanced wound healing and scar revision. Chuanqi Liu, et al. J Transl Med. 2025;23(NA). PMC12103044, F10
Pathway figure: Examples of eExo for promoting chronic wound healing
